Source: MetaCyc pathway diagram

Processes:
1. IPP + (2E,6E)-farnesyl diphosphate => all-trans-tridecaprenyl diphosphate + diphosphate

Pathway name: tridecaprenyl diphosphate biosynthesis

Identifier: PWY-5893
